# Deoxynucleoside 5'-phosphate
KEGG compound C00676
Also called: 2'-Deoxynucleoside 5'-phosphate; 2'-Deoxyribonucleoside 5'-phosphate; 2'-Deoxynucleoside 5'-monophosphate; 2'-Deoxyribonucleoside 5'-monophosphate

Properties
Formula: C5H10O6PR

Reactions
Nucleoside 5'-phosphate + Deoxynucleoside <=> Nucleoside + Deoxynucleoside 5'-phosphate (R02934, EC 2.7.1.77)
ATP + Deoxynucleoside 5'-phosphate <=> ADP + 2'-Deoxyribonucleoside diphosphate (R04267, EC 2.7.4.13)
Nucleoside + Deoxynucleoside 5'-phosphate <=> Deoxynucleoside + Nucleoside 3'-phosphate (R05304, EC 2.7.1.77)
ATP + Deoxynucleoside <=> ADP + Deoxynucleoside 5'-phosphate (R05806, EC 2.7.1.145)
Nucleotide + Deoxynucleoside <=> Nucleoside + Deoxynucleoside 5'-phosphate (R07341, EC 2.7.1.77)
Deoxynucleoside 5'-phosphate + H2O <=> Deoxynucleoside + Orthophosphate (R10776, EC 3.1.3.89)

Comment
Generic compound in reaction hierarchy

Cross-references
PubChem: 3945
ChEBI: 18241
